Automatic matches of the figure's words to Homo sapiens gene names (unchecked): RELA, FSTL1, TLR4, MYD88, IRAK1, IRAK4, TRAF6, TAB2, TAB1

Caption: Schematic diagram of miR-27a-5p functions in hDPCs. LPS binding to TLR4 stimulates the NF-κB signaling pathway, which induces the synthesis of proinflammatory mediators (IL-6, IL-8, and MCP1) and miR-27a-5p in hDPCs. In turn, miR-27a-5p downregulates the expression of proinflammatory mediators by suppressing TAB1 and IRAK4, important intermediates of the NF-κB signaling pathway, RELA, a subunit of NF-κB, and FSTL1. LPS: lipopolysaccharide; hDPCs: human dental pulp cells
Paper: MicroRNA-27a-5p Downregulates Expression of Proinflammatory Cytokines in Lipopolysaccharide-Stimulated Human Dental Pulp Cells via the NF-κB Signaling Pathway. Shihan Wang, et al. Int J Mol Sci. 2024 Sep;25(17). PMC11395329, F6
Pathway figure: MiR-27a-5p functions in hDPCs
